MNXR156949: O methyltoluene exchange

Reaction: O methyltoluene [side 1] = O methyltoluene [side 2]
Mass and charge balanced. Transport between compartments.

The same reaction in each source database:
- BiGG EX_o_xyl_e (O methyltoluene exchange): O methyltoluene [model boundary] = O methyltoluene [extracellular]
- BiGG O_XYLtppi (Methyltoluene passive diffusion): O methyltoluene [cytosol] = O methyltoluene [periplasm]
- BiGG O_Xylt1 (O xylene outer membrane porin transport): O methyltoluene [periplasm] = O methyltoluene [extracellular]
